Chlordecone
Chrysemys picta, Comparative Toxicogenomics Database, MeSH D007631

Interactions in context:
- Chlordecone binds to and results in increased activity of ESR1 protein (PMID 33049310)
